Organism: Homo sapiens
Source: UniProt tissue, tissue

Members (5):
- GAGE1, GAGE2B, GAGE4, GAGE5, GAGE6

Category: Except testis